Benzoic acid (JP19/USP)
KEGG drug D00038

[Properties]
  Formula: C7H6O2
  Exact mass: 122.0368
  Mol weight: 122.12

[Efficacy]
  Antifungal, Antiseptic

[Classification]
  Therapeutic category of drugs in Japan > 7  Agents not mainly for therapeutic purpose > 71  Dispensing medicines > 719  Miscellaneous > 7190  Miscellaneous
  Risk category of Japanese OTC drugs > Designated second-class OTC drugs > Inorganic and organic chemicals > Benzoic acid
  Risk category of Japanese OTC drugs > Second-class OTC drugs > Inorganic and organic chemicals > Benzoic acid
  Risk category of Japanese OTC drugs > Third-class OTC drugs > Inorganic and organic chemicals > Benzoic acid
  Drugs listed in the Japanese Pharmacopoeia > Chemicals

[Comment]
  Same as: C00180
  Therapeutic category: 7190
  Product: D00038<JP>

[Cross-references]
  CAS: 65-85-0
  PubChem: 7847106
  ChEBI: 30746
  PDB-CCD: BEZ[PDBj]
  LigandBox: D00038
  J-GLOBAL: J2.358B
